CDC123 is needed for assembly of the eIF2 complex, part of cytoplasmic translational initiation
Organism: Saccharomyces cerevisiae S288C
Type: Gene Ontology causal activity model
Gene products: CDC123

Activities in causal order:
1. activity of CDC123 [mutant phenotype: PMID 23775072, PMID 26211610]
   is causally upstream of or within step 2 (eukaryotic translation initiation factor 2 complex assembly) [mutant phenotype: PMID 23775072, PMID 26211610]

2. eukaryotic translation initiation factor 2 complex assembly
   part of: cytoplasmic translational initiation [PMID 23775072]